Tsc22d4 (MGI:MGI:1926079)
GO-CAM causal activity model. Organism: Mus musculus.

Annotated activities:
- mTSC22D4 acts causally upstream of or within response to osmotic stress (occurs in metanephros) [direct assay: PMID 17147695]
Other statements:
- mTSC22D4 (located in cytoplasm (part of cerebellum; part of cerebellar granule cell)) [direct assay: PMID 19084601]
- mTSC22D4 (located in nucleus (part of cerebellar granule cell; part of cerebellum)) [direct assay: PMID 19084601]